A drug

Properties:
  Formula: C945H1482N266O278S3
  Exact mass: 21100.9169
  Mol weight: 21113.70
  Type: Peptide
  Sequence: AFTEHSPLTP HRRDLASRSI WLARKIRSDL TALTESYVKH QGLNKNINLD SADGMPVAST DRWSELTEAE RLQENLQAYR TFHVLLARLL EDQQVHFTPT EGDFHQAIHT LLLQVAAFAY QIEELMILLE YKIPRNEADG MPINVGDGGL FEKKLWGLKV LQELSQWTVR SIHDLRFISS HQTG

Efficacy:
  Antiobesity

Targets:
  CNTFR

Pathways of the targets:
  Cytokine-cytokine receptor interaction (hsa04060)
  JAK-STAT signaling pathway (hsa04630)

Name of this drug: Dapiclermin (USAN/INN)
KEGG drug D03647
Also called: Axokine (TN)

Classification:
  Target-based classification of drugs > Signaling molecules and receptors > Cytokine receptors > CSF and other factor receptors > CNTFR

Comment:
  Treatment of overweight and obesity

Cross-references:
  CAS: 444069-80-1
  PubChem: 17397746
  » Japanese version   » Back
